Possible Homo sapiens genes, matched automatically to the figure's text: DROSHA, AGO2, RAN

Caption: Canonical and non-canonical pathways of miRNA biogenesis: This schematic illustrates the two main routes of miRNA biogenesis: the canonical and non-canonical pathways. In the canonical pathway, miRNA genes are transcribed by Pol II into pri-miRNA transcripts within the nucleus. The Microprocessor complex, composed of DROSHA and DGCR8, cleaves pri-miRNA into pre-miRNA. The pre-miRNA is then exported to the cytoplasm via Exportin-5 in a Ran-GTP-dependent manner. In the cytoplasm, DICER, along with its cofactor TRBP, further processes the pre-miRNA into a mature double-stranded miRNA duplex. One strand (the guide strand) is incorporated into the RISC containing AGO2, leading to target mRNA recognition and gene silencing or degradation. In contrast, the non-canonical pathway bypasses either DROSHA or DICER processing. For example, mirtrons, which originate from spliced introns, are processed by the spliceosome and debranching enzymes to generate pre-miRNAs that enter the cytoplasmic phase directly. Overall, both pathways converge on the formation of functional miRNAs that regulate gene expression posttranscriptionally
Paper: The dual facets of MiRNA in modulating NF-κB in breast cancer. Mukesh Kumar Manickasamy, et al. Cancer Cell Int. 2026;26(NA). PMC12866160, F3
Pathway figure: Canonical and non-canonical pathways of miRNA biogenesis: This schematic illustrates the two main routes of miRNA biogenesis: the canonical and non-canonical pathways
